# IRGC
Organism: Homo sapiens
Identifier: Q6NXR0
Protein name: Interferon-inducible GTPase 5

Regulation collected from pathway and interaction resources:
1. STAT1 (Signal transducer and activator of transcription 1-alpha/beta) activates IRGC [SPIKE; PMID 17312100]

Intercellular roles and location: intracellular